Text mining of the figure suggests these Homo sapiens genes: ITCH, FBXW7, CBL, SKP2, VHL, FANCD2, USP1, MDM2

Caption: The ubiquitin-proteasome system maintains the balance between quiescence, self-renewal, and differentiation of HSCs.(A) The E3 ligases Itch, SCFFbxw7,CBL and SCFSkp2 maintain the quiescence of the HSC by targeting Notch, c-Myc, and STAT5, among others. (B) Loss of any of those E3 ligases results in self-renewal factor upregulation. As a consequence, HSCs re-enter the cell cycle and divide. The aberrant expansion of HSCs results in hematopoietic exhaustion or leukemia. (C) HSCs need HIF-1α in order to survive in the hypoxic niche. However, during differentiation, they migrate out of the niche. The E3 ligases VHL and MDM2 play an important role in the adaptation to the new environment. HIF-1α must be degraded by VHL for migration and differentiation to occur. Additionally, as increase in ROS activates the p53 pathway, MDM2 controls the levels of p53, promoting cell survival. Impaired activity of USP1, VHL, or MDM2 alters HSC self-renewal and differentiation capacities, resulting in hematopoietic failure. (D) During HSC self-renewal, the DUB USP1 promotes the activation of FANCD2, which is essential for DNA damage repair upon replicative stress.
Paper: Regulation of stem cell function by protein ubiquitylation. Alexandros Strikoudis, et al. EMBO Rep. 2014 Apr;15(4):365-382. PMC3989668, Figure 2
Pathway figure: Ubiquitin-proteasome system maintains the balance between quiescence, self-renewal, and differentiation of HSCs.(A) The E3 ligases Itch, SCFFbxw7,CBL and SCFSkp2 maintain the quiescence of the HSC by targeting Notch, c-Myc, and STAT5, among others
